Reaction: 1-Acyl-sn-glycero-3-phosphocholine = 2-Acyl-sn-glycero-3-phosphocholine
Not balanced or not checked.

The same reaction in each source database:
- KEGG: 2-Acyl-sn-glycero-3-phosphocholine <=> 1-Acyl-sn-glycero-3-phosphocholine

Names: lysolecithin 2,3-acylmutase; lysolecithin acylmutase
EC numbers: 5.4.1.1 (lysolecithin acylmutase)
Source identifiers: KEGG R03334
MetaNetX MNXR148102
